Regulation of Interleukin-10 Gene Expression in Macrophages Engulfing Apoptotic Cells
Regulation of Interleukin-10 Gene Expression in Macrophages Engulfing Apoptotic Cells. Yan Zhang, et al. J Interferon Cytokine Res. 2010 Mar;30(3):113-122. PMC3096494, F1

Model of regulation of interleukin-10 (IL-10) production in response to apoptotic cells (ACs). ACs, through not clearly defined AC-associated molecular pattern (ACAMP) interacting with phagocytic receptors, induce IL-10 production by macrophages. One of the phagocytic receptors is CD36, the engagement of which by ACs induces p38 MAPK phosphorylation and the activation of a yet to be identified protein tyrosine kinase (X). Activation of p38 MAPK leads to the assembly of a Hox complex, composed of Pbx-1b, Prep-1, and Meis1 as a minimum, on the IL-10 promoter via the apoptotic cell response element (ACRE) at −105/−100. Prep-1 tyrosine phosphorylation is presumably carried out by the hypothetical kinase X. The Hox complex is the main transcriptional factor driving IL-10 expression in response to ACs and it does not appear to be variable in human individuals. Two negative regulatory elements (NREs) exist: NRE1 at −592 and NRE2 at −1082, which also represent 2 major SNPs in human populations. Both NREs interact with PARP-1, which acts as a transcription repressor, but the modes of action are different. NRE1 does not bind PARP-1 in resting macrophages and the interaction with the 24-kDa cleaved fragment of PARP-1 is induced by ACs being ingested by the phagocyte. NRE2 binds the intact, 113-kDa PARP-1 in resting cells and the binding is reduced in macrophages in contact with ACs, resulting in inhibition of IL-10 transcription. It is possible that the cleavage product of PARP-1 is actually a transcriptional activator for IL-10, opposing the effect of its precursor. This possibility awaits formal confirmation. Both NREs regulate IL-10 transcription in an allele-specific manner, resulting in variable levels of IL-10 gene expression in different individuals in response to ACs. Note that p38 activation is also inducible via the TLR pathway by microbial pathogens, which represents an evolutionarily independent route to induce IL-10 production. This pathway leads to the binding of transcription factors such as Sp1 to the IL-10 promoter region. Abbreviations: CM, cell membrane; NM, nuclear membrane; TATA, TATA box; Y-kinase, tyrosine kinase; ACRE, apoptotic cell response element; NRE, negative regulatory element. Solid lines represent proven relationship while dashed lines designate hypothetical dependency.

Automatic matches of the figure's words to Homo sapiens gene names (unchecked): TLR4, CD14, SAMD9L, MEIS1, SP1, PBX1
